Automatic matches of the figure's words to Homo sapiens gene names (unchecked): USP15, MDM2, BAX, CDKN1A, ATR, ATM, CDK1, WEE1

Caption: Therapeutic strategies targeting mutant p53. (A) Ablation of mutant p53 in cancer is one of the most effective strategies for developing cancer therapy. HSP90 is highly expressed in cancer and crucial to mutant p53 stabilization. HSP90 inhibitors block HSP90 function and lead to MDM2- or CHIP-mediated proteasomal degradation of mutant p53 proteins. In addition, both Spautin-1 and MCB-613 can induce lysosomal degradation of mutant p53 through HSPA8/LAMP2A-mediated CMA pathway and inhibition of the deubiquitinase USP15, respectively. Moreover, HDAC inhibitors can suppress mutant p53 gene transcription. (B) Another attractive strategy is to restore the mutant p53 to a wild-type-resembling conformation. APR-246, COTI-2, and PK11007 can reactivate mutant p53 and trigger the expression of wild-type p53 target genes. Also, APR-246 and PK11007 can kill cancer cells by elevating the ROS level and inducing oxidative stress. (C) The TP53 gene mutations also impose vulnerability on cancer cells. In response to DNA damage stress, wild-type p53-mediated G1/S arrest and WEE1-mediated G2/M arrest are essential for cells to repair damaged DNA. Nevertheless, the WEE1-mediated G2/M checkpoint renders crucial survival dependency in the mutant p53-sustaining cancer cells with defective G1/S checkpoint. Thus, the WEE1 inhibitor can cause synthetic lethality to these cancer cells by abrogating the remaining G2/M checkpoint. mtp53 indicates mutant p53.
Paper: Mutant p53 in cancer therapy—the barrier or the path. Xiang Zhou, et al. J Mol Cell Biol. 2019 Apr;11(4):293-305. PMC6487791, F3
Pathway figure: Therapeutic strategies targeting mutant p53
